Regulator: AXIN1
Type: protein
Organism: Homo sapiens
Identifier: O15169
Protein name: Axin-1

Targets:
- AXIN1 up-regulates SMAD3 (indirect). PMID 16601693
- AXIN1 up-regulates the activity of APC by binding. PMID 9734785
- AXIN1 up-regulates the activity of AXIN1 by binding. PMID 17529994
- AXIN1 up-regulates CSNK1D by binding; acting in GSK3B/Axin/APC. PMID 12000790
- AXIN1 up-regulates MAP3K1 by binding. PMID 10829020
- AXIN1 up-regulates MAP3K4 by binding. PMID 12878610
- AXIN1 up-regulates RNF111 by binding. PMID 16601693, PMID 14657019
- AXIN1 down-regulates SMAD7 by binding. PMID 16601693
- AXIN1 is a component of GSK3B/Axin/APC (complex). PMID 9734785
- AXIN1 down-regulates BMPR1A by ubiquitination. PMID 22298955